Type: peptide

Targets:
- GAL1 receptor [Galr1] (agonist; pIC50 9.8; rat; PMID 9168941)
- GAL1 receptor [GALR1] (agonist; pIC50 9.5; human; PMID 9168941)

Ligand: galanin(1-19) (human)